OSBPL2: innate immunity interactions
Curated in InnateDB. Organism: Homo sapiens.

OSBPL2 interacts with ELAVL1 (physical association; OSBPL2 rna). anti bait coimmunoprecipitation, epithelial cell, cervical cancer cell line, PMID 19322201